MADCAM1: pathway-derived functional interactions
Reactome functional interaction network. Organism: Homo sapiens.

- MADCAM1 is acted on by [activation] RHOA.
- MADCAM1 is functionally linked, without direction, to [same complex, shared input] ITGA4, ITGB7, SELL.